1-methylanthracene (part 4 of 4)
Mus musculus, Comparative Toxicogenomics Database, MeSH C051246

- [1-methylanthracene co-treated with fluoranthene] results in increased expression of SLC22A23 mRNA (PMID 28329830)
- [1-methylanthracene co-treated with fluoranthene] results in decreased expression of SLC25A13 mRNA (PMID 28329830)
- [1-methylanthracene co-treated with fluoranthene] results in decreased expression of SLC25A23 mRNA (PMID 28329830)
- [1-methylanthracene co-treated with fluoranthene] results in increased expression of SLC25A25 mRNA (PMID 28329830)
- [1-methylanthracene co-treated with fluoranthene] results in increased expression of SLC25A30 mRNA (PMID 28329830)
- [1-methylanthracene co-treated with fluoranthene] results in increased expression of SLC25A37 mRNA (PMID 28329830)
- [1-methylanthracene co-treated with fluoranthene] results in decreased expression of SLC29A3 mRNA (PMID 28329830)
- [1-methylanthracene co-treated with fluoranthene] results in increased expression of SLC30A4 mRNA (PMID 28329830)
- [1-methylanthracene co-treated with fluoranthene] results in decreased expression of SLC31A2 mRNA (PMID 28329830)
- [1-methylanthracene co-treated with fluoranthene] results in decreased expression of SLC35D2 mRNA (PMID 28329830)
- [1-methylanthracene co-treated with fluoranthene] results in decreased expression of SLC35G1 mRNA (PMID 28329830)
- [1-methylanthracene co-treated with fluoranthene] results in increased expression of SLC38A2 mRNA (PMID 28329830)
- [1-methylanthracene co-treated with fluoranthene] results in decreased expression of SLC38A6 mRNA (PMID 28329830)
- [1-methylanthracene co-treated with fluoranthene] results in increased expression of SLC3A2 mRNA (PMID 28329830)
- [1-methylanthracene co-treated with fluoranthene] results in increased expression of SLC7A1 mRNA (PMID 28329830)
- SB 203580 inhibits the reaction [[1-methylanthracene co-treated with fluoranthene] results in increased expression of SLC7A1 mRNA] (PMID 28329830)
- [1-methylanthracene co-treated with fluoranthene] results in increased expression of SLC7A11 mRNA (PMID 28329830)
- SB 203580 inhibits the reaction [[1-methylanthracene co-treated with fluoranthene] results in increased expression of SLC7A11 mRNA] (PMID 28329830)
- [1-methylanthracene co-treated with fluoranthene] results in increased expression of SMAD3 mRNA (PMID 28329830)
- [1-methylanthracene co-treated with fluoranthene] results in decreased expression of SMAD6 mRNA (PMID 28329830)
- [1-methylanthracene co-treated with fluoranthene] results in decreased expression of SMIM11 mRNA (PMID 28329830)
- [1-methylanthracene co-treated with fluoranthene] results in increased expression of SMIM3 mRNA (PMID 28329830)
- [1-methylanthracene co-treated with fluoranthene] results in decreased expression of SMTNL2 mRNA (PMID 28329830)
- [1-methylanthracene co-treated with fluoranthene] results in increased expression of SNAI2 mRNA (PMID 28329830)
- [1-methylanthracene co-treated with fluoranthene] results in decreased expression of SNAPIN mRNA (PMID 28329830)
- [1-methylanthracene co-treated with fluoranthene] results in increased expression of SNHG1 mRNA (PMID 28329830)
- [1-methylanthracene co-treated with fluoranthene] results in increased expression of SNHG12 mRNA (PMID 28329830)
- [1-methylanthracene co-treated with fluoranthene] results in increased expression of SNHG5 mRNA (PMID 28329830)
- [1-methylanthracene co-treated with fluoranthene] results in increased expression of SNHG6 mRNA (PMID 28329830)
- [1-methylanthracene co-treated with fluoranthene] results in increased expression of SNORA23 mRNA (PMID 28329830)
- SB 203580 inhibits the reaction [[1-methylanthracene co-treated with fluoranthene] results in increased expression of SNORA23 mRNA] (PMID 28329830)
- [1-methylanthracene co-treated with fluoranthene] results in increased expression of SNORA62 mRNA (PMID 28329830)
- [1-methylanthracene co-treated with fluoranthene] results in increased expression of SNORA75 mRNA (PMID 28329830)
- [1-methylanthracene co-treated with fluoranthene] results in increased expression of SNORD104 mRNA (PMID 28329830)
- [1-methylanthracene co-treated with fluoranthene] results in increased expression of SNORD3A mRNA (PMID 28329830)
- [1-methylanthracene co-treated with fluoranthene] results in decreased expression of SNX7 mRNA (PMID 28329830)
- [1-methylanthracene co-treated with fluoranthene] results in increased expression of SOCS3 mRNA (PMID 28329830)
- [1-methylanthracene co-treated with fluoranthene] results in decreased expression of SORBS3 mRNA (PMID 28329830)
- [1-methylanthracene co-treated with fluoranthene] results in increased expression of SOX4 mRNA (PMID 28329830)
- [1-methylanthracene co-treated with fluoranthene] results in increased expression of SP3 mRNA (PMID 28329830)
- [1-methylanthracene co-treated with fluoranthene] results in increased expression of SPP1 mRNA (PMID 28329830)
- [1-methylanthracene co-treated with fluoranthene] results in increased expression of SPRED1 mRNA (PMID 28329830)
- [1-methylanthracene co-treated with fluoranthene] results in increased expression of SPRY2 mRNA (PMID 28329830)
- [1-methylanthracene co-treated with fluoranthene] results in increased expression of SPRY4 mRNA (PMID 28329830)
- [1-methylanthracene co-treated with fluoranthene] results in increased expression of SPTY2D1 mRNA (PMID 28329830)
- [1-methylanthracene co-treated with fluoranthene] results in decreased expression of SQLE mRNA (PMID 28329830)
- [1-methylanthracene co-treated with fluoranthene] results in increased expression of SRGAP3 mRNA (PMID 28329830)
- [1-methylanthracene co-treated with fluoranthene] results in decreased expression of SRI mRNA (PMID 28329830)
- [1-methylanthracene co-treated with fluoranthene] results in increased expression of STAM mRNA (PMID 28329830)
- [1-methylanthracene co-treated with fluoranthene] results in increased expression of STAMBPL1 mRNA (PMID 28329830)
- [1-methylanthracene co-treated with fluoranthene] results in decreased expression of STARD10 mRNA (PMID 28329830)
- [1-methylanthracene co-treated with fluoranthene] results in decreased expression of STARD4 mRNA (PMID 28329830)
- [1-methylanthracene co-treated with fluoranthene] results in decreased expression of STC1 mRNA (PMID 28329830)
- [1-methylanthracene co-treated with fluoranthene] results in increased expression of STK40 mRNA (PMID 28329830)
- [1-methylanthracene co-treated with fluoranthene] results in increased expression of STX3 mRNA (PMID 28329830)
- [1-methylanthracene co-treated with fluoranthene] results in increased expression of SUCO mRNA (PMID 28329830)
- [1-methylanthracene co-treated with fluoranthene] results in decreased expression of SUOX mRNA (PMID 28329830)
- [1-methylanthracene co-treated with fluoranthene] results in increased expression of SYDE1 mRNA (PMID 28329830)
- [1-methylanthracene co-treated with fluoranthene] results in increased expression of SYNJ2 mRNA (PMID 28329830)
- [1-methylanthracene co-treated with fluoranthene] results in increased expression of TAF1A mRNA (PMID 28329830)
- [1-methylanthracene co-treated with fluoranthene] results in increased expression of TAF1D mRNA (PMID 28329830)
- [1-methylanthracene co-treated with fluoranthene] results in increased expression of TAF4B mRNA (PMID 28329830)
- SB 203580 inhibits the reaction [[1-methylanthracene co-treated with fluoranthene] results in increased expression of TAF4B mRNA] (PMID 28329830)
- [1-methylanthracene co-treated with fluoranthene] results in increased expression of TAF5 mRNA (PMID 28329830)
- [1-methylanthracene co-treated with fluoranthene] results in increased expression of TANC2 mRNA (PMID 28329830)
- [1-methylanthracene co-treated with fluoranthene] results in increased expression of TANK mRNA (PMID 28329830)
- [1-methylanthracene co-treated with fluoranthene] results in increased expression of TATDN2 mRNA (PMID 28329830)
- [1-methylanthracene co-treated with fluoranthene] results in increased expression of TBC1D15 mRNA (PMID 28329830)
- [1-methylanthracene co-treated with fluoranthene] results in increased expression of TBC1D23 mRNA (PMID 28329830)
- [1-methylanthracene co-treated with fluoranthene] results in increased expression of TBC1D31 mRNA (PMID 28329830)
- [1-methylanthracene co-treated with fluoranthene] results in decreased expression of TBCCD1 mRNA (PMID 28329830)
- [1-methylanthracene co-treated with fluoranthene] results in increased expression of TCP11L2 mRNA (PMID 28329830)
- [1-methylanthracene co-treated with fluoranthene] results in decreased expression of TEF mRNA (PMID 28329830)
- [1-methylanthracene co-treated with fluoranthene] results in decreased expression of TEX261 mRNA (PMID 28329830)
- [1-methylanthracene co-treated with fluoranthene] results in increased expression of TGIF1 mRNA (PMID 28329830)
- [1-methylanthracene co-treated with fluoranthene] results in increased expression of TGOLN1 mRNA (PMID 28329830)
- [1-methylanthracene co-treated with fluoranthene] results in increased expression of THAP6 mRNA (PMID 28329830)
- [1-methylanthracene co-treated with fluoranthene] results in decreased expression of THBD mRNA (PMID 28329830)
- [1-methylanthracene co-treated with fluoranthene] results in increased expression of THEM4 mRNA (PMID 28329830)
- [1-methylanthracene co-treated with fluoranthene] results in decreased expression of THEM6 mRNA (PMID 28329830)
- [1-methylanthracene co-treated with fluoranthene] results in increased expression of TIPARP mRNA (PMID 28329830)
- [1-methylanthracene co-treated with fluoranthene] results in decreased expression of TLCD1 mRNA (PMID 28329830)
- [1-methylanthracene co-treated with fluoranthene] results in decreased expression of TLCD3A mRNA (PMID 28329830)
- [1-methylanthracene co-treated with fluoranthene] results in decreased expression of TLE5 mRNA (PMID 28329830)
- [1-methylanthracene co-treated with fluoranthene] results in increased expression of TMEM11 mRNA (PMID 28329830)
- [1-methylanthracene co-treated with fluoranthene] results in increased expression of TMEM140 mRNA (PMID 28329830)
- [1-methylanthracene co-treated with fluoranthene] results in decreased expression of TMEM164 mRNA (PMID 28329830)
- [1-methylanthracene co-treated with fluoranthene] results in decreased expression of TMEM170 mRNA (PMID 28329830)
- [1-methylanthracene co-treated with fluoranthene] results in decreased expression of TMEM175 mRNA (PMID 28329830)
- [1-methylanthracene co-treated with fluoranthene] results in decreased expression of TMEM19 mRNA (PMID 28329830)
- [1-methylanthracene co-treated with fluoranthene] results in decreased expression of TMEM254 mRNA (PMID 28329830)
- [1-methylanthracene co-treated with fluoranthene] results in increased expression of TMEM39A mRNA (PMID 28329830)
- [1-methylanthracene co-treated with fluoranthene] results in decreased expression of TMEM86A mRNA (PMID 28329830)
- [1-methylanthracene co-treated with fluoranthene] results in decreased expression of TMEM97 mRNA (PMID 28329830)
- [1-methylanthracene co-treated with fluoranthene] results in increased expression of TNFAIP3 mRNA (PMID 28329830)
- [1-methylanthracene co-treated with fluoranthene] results in increased expression of TNFAIP6 mRNA (PMID 28329830)
- [1-methylanthracene co-treated with fluoranthene] results in increased expression of TNFRSF12A mRNA (PMID 28329830)
- [1-methylanthracene co-treated with fluoranthene] results in increased expression of TNFRSF1B mRNA (PMID 28329830)
- [1-methylanthracene co-treated with fluoranthene] results in decreased expression of TNFRSF21 mRNA (PMID 28329830)
- [1-methylanthracene co-treated with fluoranthene] results in increased expression of TNFRSF22 mRNA (PMID 28329830)
- [1-methylanthracene co-treated with fluoranthene] results in increased expression of TNFRSF23 mRNA (PMID 28329830)
- [1-methylanthracene co-treated with fluoranthene] results in increased expression of TNS4 mRNA (PMID 28329830)
- [1-methylanthracene co-treated with fluoranthene] results in increased expression of TOP1 mRNA (PMID 28329830)
- [1-methylanthracene co-treated with fluoranthene] results in increased expression of TRAF5 mRNA (PMID 28329830)
- [1-methylanthracene co-treated with fluoranthene] results in decreased expression of TRAPPC1 mRNA (PMID 28329830)
- [1-methylanthracene co-treated with fluoranthene] results in decreased expression of TRAPPC6A mRNA (PMID 28329830)
- [1-methylanthracene co-treated with fluoranthene] results in increased expression of TRIB1 mRNA (PMID 28329830)
- [1-methylanthracene co-treated with fluoranthene] results in increased expression of TRIB3 mRNA (PMID 28329830)
- [1-methylanthracene co-treated with fluoranthene] results in increased expression of TRIM33 mRNA (PMID 28329830)
- [1-methylanthracene co-treated with fluoranthene] results in increased expression of TRMT10C mRNA (PMID 28329830)
- [1-methylanthracene co-treated with fluoranthene] results in increased expression of TRMT13 mRNA (PMID 28329830)
- [1-methylanthracene co-treated with fluoranthene] results in increased expression of TRMT61A mRNA (PMID 28329830)
- [1-methylanthracene co-treated with fluoranthene] results in increased expression of TRP53BP2 mRNA (PMID 28329830)
- [1-methylanthracene co-treated with fluoranthene] results in decreased expression of TRUB1 mRNA (PMID 28329830)
- [1-methylanthracene co-treated with fluoranthene] results in increased expression of TSC22D3 mRNA (PMID 28329830)
- [1-methylanthracene co-treated with fluoranthene] results in decreased expression of TSPAN15 mRNA (PMID 28329830)
- [1-methylanthracene co-treated with fluoranthene] results in increased expression of TSR1 mRNA (PMID 28329830)
- [1-methylanthracene co-treated with fluoranthene] results in decreased expression of TSTD3 mRNA (PMID 28329830)
- [1-methylanthracene co-treated with fluoranthene] results in decreased expression of TTLL1 mRNA (PMID 28329830)
- [1-methylanthracene co-treated with fluoranthene] results in decreased expression of TTYH3 mRNA (PMID 28329830)
- [1-methylanthracene co-treated with fluoranthene] results in decreased expression of TUBA1A mRNA (PMID 28329830)
- [1-methylanthracene co-treated with fluoranthene] results in decreased expression of TVP23A mRNA (PMID 28329830)
- [1-methylanthracene co-treated with fluoranthene] results in decreased expression of TWSG1 mRNA (PMID 28329830)
- [1-methylanthracene co-treated with fluoranthene] results in decreased expression of TXNIP mRNA (PMID 28329830)
- [1-methylanthracene co-treated with fluoranthene] results in increased expression of TXNRD1 mRNA (PMID 28329830)
- SB 203580 inhibits the reaction [[1-methylanthracene co-treated with fluoranthene] results in increased expression of TXNRD1 mRNA] (PMID 28329830)
- [1-methylanthracene co-treated with fluoranthene] results in increased expression of UBC mRNA (PMID 28329830)
- [1-methylanthracene co-treated with fluoranthene] results in increased expression of UBN1 mRNA (PMID 28329830)
- [1-methylanthracene co-treated with fluoranthene] results in increased expression of UGCG mRNA (PMID 28329830)
- [1-methylanthracene co-treated with fluoranthene] results in increased expression of USP36 mRNA (PMID 28329830)
- [1-methylanthracene co-treated with fluoranthene] results in increased expression of USP53 mRNA (PMID 28329830)
- [1-methylanthracene co-treated with fluoranthene] results in increased expression of USP54 mRNA (PMID 28329830)
- [1-methylanthracene co-treated with fluoranthene] results in increased expression of VCAM1 mRNA (PMID 28329830)
- SB 203580 inhibits the reaction [[1-methylanthracene co-treated with fluoranthene] results in increased expression of VCAM1 mRNA] (PMID 28329830)
- [1-methylanthracene co-treated with fluoranthene] results in increased expression of VEGFA mRNA (PMID 28329830)
- SB 203580 inhibits the reaction [[1-methylanthracene co-treated with fluoranthene] results in increased expression of VEGFA mRNA] (PMID 28329830)
- [1-methylanthracene co-treated with fluoranthene] results in increased expression of VPS37B mRNA (PMID 28329830)
- [1-methylanthracene co-treated with fluoranthene] results in decreased expression of WBP1 mRNA (PMID 28329830)
- [1-methylanthracene co-treated with fluoranthene] results in increased expression of WDR43 mRNA (PMID 28329830)
- [1-methylanthracene co-treated with fluoranthene] results in decreased expression of WDR83OS mRNA (PMID 28329830)
- [1-methylanthracene co-treated with fluoranthene] results in decreased expression of WNT5A mRNA (PMID 28329830)
- [1-methylanthracene co-treated with fluoranthene] results in decreased expression of WNT9A mRNA (PMID 28329830)
- [1-methylanthracene co-treated with fluoranthene] results in increased expression of XDH mRNA (PMID 28329830)
- [1-methylanthracene co-treated with fluoranthene] results in increased expression of YPEL2 mRNA (PMID 28329830)
- [1-methylanthracene co-treated with fluoranthene] results in increased expression of ZBED5 mRNA (PMID 28329830)
- [1-methylanthracene co-treated with fluoranthene] results in increased expression of ZBTB10 mRNA (PMID 28329830)
- [1-methylanthracene co-treated with fluoranthene] results in increased expression of ZBTB11 mRNA (PMID 28329830)
- [1-methylanthracene co-treated with fluoranthene] results in decreased expression of ZBTB14 mRNA (PMID 28329830)
- [1-methylanthracene co-treated with fluoranthene] results in decreased expression of ZBTB3 mRNA (PMID 28329830)
- [1-methylanthracene co-treated with fluoranthene] results in increased expression of ZC3H12A mRNA (PMID 28329830)
- [1-methylanthracene co-treated with fluoranthene] results in increased expression of ZC3H3 mRNA (PMID 28329830)
- [1-methylanthracene co-treated with fluoranthene] results in decreased expression of ZC3HAV1L mRNA (PMID 28329830)
- [1-methylanthracene co-treated with fluoranthene] results in decreased expression of ZC4H2 mRNA (PMID 28329830)
- [1-methylanthracene co-treated with fluoranthene] results in decreased expression of ZCCHC17 mRNA (PMID 28329830)
- [1-methylanthracene co-treated with fluoranthene] results in increased expression of ZCCHC7 mRNA (PMID 28329830)
- [1-methylanthracene co-treated with fluoranthene] results in increased expression of ZFAND5 mRNA (PMID 28329830)
- [1-methylanthracene co-treated with fluoranthene] results in decreased expression of ZFP248 mRNA (PMID 28329830)
- [1-methylanthracene co-treated with fluoranthene] results in decreased expression of ZFP322A mRNA (PMID 28329830)
- [1-methylanthracene co-treated with fluoranthene] results in decreased expression of ZFP324 mRNA (PMID 28329830)
- [1-methylanthracene co-treated with fluoranthene] results in increased expression of ZFP330 mRNA (PMID 28329830)
- [1-methylanthracene co-treated with fluoranthene] results in increased expression of ZFP36 mRNA (PMID 28329830)
- [1-methylanthracene co-treated with fluoranthene] results in increased expression of ZFP36L1 mRNA (PMID 28329830)
- [1-methylanthracene co-treated with fluoranthene] results in decreased expression of ZFP418 mRNA (PMID 28329830)
- [1-methylanthracene co-treated with fluoranthene] results in increased expression of ZFP52 mRNA (PMID 28329830)
- [1-methylanthracene co-treated with fluoranthene] results in increased expression of ZFP608 mRNA (PMID 28329830)
- [1-methylanthracene co-treated with fluoranthene] results in decreased expression of ZFP760 mRNA (PMID 28329830)
- [1-methylanthracene co-treated with fluoranthene] results in decreased expression of ZFP763 mRNA (PMID 28329830)
- [1-methylanthracene co-treated with fluoranthene] results in increased expression of ZFP791 mRNA (PMID 28329830)
- [1-methylanthracene co-treated with fluoranthene] results in increased expression of ZFP9 mRNA (PMID 28329830)
- [1-methylanthracene co-treated with fluoranthene] results in increased expression of ZFP945 mRNA (PMID 28329830)
- [1-methylanthracene co-treated with fluoranthene] results in increased expression of ZFP948 mRNA (PMID 28329830)
- [1-methylanthracene co-treated with fluoranthene] results in increased expression of ZFP955B mRNA (PMID 28329830)
- [1-methylanthracene co-treated with fluoranthene] results in increased expression of ZFP959 mRNA (PMID 28329830)
- [1-methylanthracene co-treated with fluoranthene] results in increased expression of ZRANB1 mRNA (PMID 28329830)
- [1-methylanthracene co-treated with fluoranthene] results in increased expression of ZSWIM4 mRNA (PMID 28329830)
- [1-methylanthracene co-treated with fluoranthene] results in increased expression of ZSWIM6 mRNA (PMID 28329830)

Effects on cell and tissue processes:
- [1-methylanthracene co-treated with fluoranthene] promotes the reaction [[Benzo(a)pyrene results in increased cellular response to DNA damage stimulus] which results in increased abundance of benzo(a)pyrene-DNA adduct], in Pulmonary Alveoli, Cell Line (PMID 29170806)
- 1-methylanthracene results in decreased gap junction channel activity, in Leydig Cells (PMID 30668803)
- 2-(2-amino-3-methoxyphenyl)-4H-1-benzopyran-4-one inhibits the reaction [1-methylanthracene results in decreased gap junction channel activity], in Leydig Cells (PMID 30668803)
- calphostin C inhibits the reaction [1-methylanthracene results in decreased gap junction channel activity], in Leydig Cells (PMID 30668803)
- [1-methylanthracene co-treated with fluoranthene] results in decreased gap junction-mediated intercellular transport, in Lung, Epithelial Cells, Cell Line (PMID 30690640)
- PLA2G4A affects the reaction [[1-methylanthracene co-treated with fluoranthene] results in decreased gap junction-mediated intercellular transport], in Lung, Epithelial Cells, Cell Line (PMID 30690640)
- [1-methylanthracene co-treated with fluoranthene] results in increased glycerophospholipid metabolic process, in Lung, Epithelial Cells, Cell Line (PMID 30690640)
- [1-methylanthracene co-treated with fluoranthene] results in increased positive regulation of p38MAPK cascade, in Lung, Epithelial Cells, Cell Line (PMID 30690640)
- PLA2G4A affects the reaction [[1-methylanthracene co-treated with fluoranthene] results in increased positive regulation of p38MAPK cascade], in Lung, Epithelial Cells, Cell Line (PMID 30690640)
- [1-methylanthracene co-treated with fluoranthene] results in increased positive regulation of prostaglandin biosynthetic process, in Lung, Epithelial Cells, Cell Line (PMID 30690640)
- SB 203580 inhibits the reaction [[1-methylanthracene co-treated with fluoranthene] results in increased positive regulation of prostaglandin biosynthetic process], in Lung, Epithelial Cells, Cell Line (PMID 30690640)
